Organism: Homo sapiens
Source: miRTarBase
Content: experimentally tested microRNA to target interactions; genes are those of the organism named

Weak evidence from HITS-CLIP, PMID 19536157 (1):
PRRC1

Weak evidence from HITS-CLIP, PMID 23313552 (3):
EDEM3 TGFBR1 THAP6

Weak evidence from HITS-CLIP, PMID 24906430 (1):
SPRY4

Weak evidence from HITS-CLIP, PMID 27418678 (7):
- TRIM13 (tripartite motif containing 13)
- SLC2A11 (solute carrier family 2 member 11)
- RAB11FIP4 (RAB11 family interacting protein 4)
- POLL (DNA polymerase lambda)
- EPS8 (EGFR pathway substrate 8, signaling adaptor)
- BRI3BP (BRI3 binding protein)
- ABHD5 (abhydrolase domain containing 5, lysophosphatidic acid acyltransferase)

Weak evidence from PAR-CLIP, PMID 20371350 (6):
- LIN28B (lin-28 RNA binding posttranscriptional regulator B)
- MRPS18B (mitochondrial ribosomal protein S18B)
- TUBD1 (tubulin delta 1)
- ZNF749 (zinc finger protein 749)
- ZSWIM1 (zinc finger SWIM-type containing 1)
- ZYG11B (zyg-11 family member B, cell cycle regulator)

Weak evidence from PAR-CLIP, PMID 21572407 (9):
- ELMOD2 (ELMO domain containing 2)
- FAM222B (family with sequence similarity 222 member B)
- MCC (MCC regulator of Wnt signaling pathway)
- PARP1 (poly(ADP-ribose) polymerase 1)
- PEX11B (peroxisomal biogenesis factor 11 beta)
- RBM12B (RNA binding motif protein 12B)
- TOR1AIP2 (torsin 1A interacting protein 2)
- TRUB1 (TruB pseudouridine synthase family member 1)
- TSC22D2 (TSC22 domain family member 2)

Weak evidence from PAR-CLIP, PMID 22012620 (3):
- CUL3 (cullin 3)
- DNAL1 (dynein axonemal light chain 1)
- SF3B1 (splicing factor 3b subunit 1)

Weak evidence from PAR-CLIP, PMID 22100165 (1):
RMP64

Weak evidence from PAR-CLIP, PMID 22291592 (3):
- BEST3 (bestrophin 3)
- CISD1 (CDGSH iron sulfur domain 1)
- TBC1D19 (TBC1 domain family member 19)

Weak evidence from PAR-CLIP, PMID 23446348 (10):
- CD59 (CD59 molecule (CD59 blood group))
- GDPD1 (glycerophosphodiester phosphodiesterase domain containing 1)
- NDUFA12 (NADH:ubiquinone oxidoreductase subunit A12)
- NFIB (nuclear factor I B)
- PAFAH1B2 (platelet activating factor acetylhydrolase 1b catalytic subunit 2)
- RPL7 (ribosomal protein L7)
- SLC16A10 (solute carrier family 16 member 10)
- TPD52 (tumor protein D52)
- TRPV2 (transient receptor potential cation channel subfamily V member 2)
- ZNF519 (zinc finger protein 519)

Weak evidence from PAR-CLIP, PMID 23592263 (25):
RRM1, IFRD1, WASL, RHOBTB3, SLC20A1, PCGF3, SYNJ2BP, METTL1, EDN1, TDRKH, VGLL4, HAAO, HSPA5, LRRC58, IFNLR1, HIC2, DDX19B, LNPEP, YBX1, CSRP2, ABT1, SACK1G, SLC16A1, RIMOC1, MTRF1L

Weak evidence from PAR-CLIP, PMID 24398324 (4):
NHLRC3, PDE12, SLC5A6, TMBIM6

Weak evidence from PAR-CLIP, PMID 26701625 (6):
- C1orf115 (chromosome 1 open reading frame 115)
- ALDH4A1 (aldehyde dehydrogenase 4 family member A1)
- NUDT8 (nudix hydrolase 8)
- NCOA3 (nuclear receptor coactivator 3)
- PABPN1 (poly(A) binding protein nuclear 1)
- CD44 (CD44 molecule (IN blood group))

Weak evidence from PAR-CLIP, PMID 27292025 (4):
MDM4, MICAL2, SERPINA1, ZRANB2

microRNA: hsa-miR-3529-5p
